Rgs2
Organism: Mus musculus
Protein name: Regulator of G protein signaling 2

Receptors in cell-cell communication lists:
Adcy5 (Adenylate cyclase type 5): listed by Ding 2016
Ddr1 (Epithelial discoidin domain-containing receptor 1): listed by Ding 2016
Hspa8 (Heat shock cognate 71 kDa protein): listed by Ding 2016
Prkca (Protein kinase C alpha type): listed by Ding 2016
Prkcb (Protein kinase C beta type): listed by Ding 2016
Prkcg (Protein kinase C gamma type): listed by Ding 2016